Reaction: Sodium hypochloride (MNXM681478) [side 1] = Sodium hypochloride (MNXM681478) [side 2]
Mass and charge balanced. Transport between compartments.
Compounds:
- Sodium hypochloride (MNXM681478; seedM:cpd30696)

The same reaction in each source database:
- ModelSEED: Sodium hypochloride [inside] = Sodium hypochloride [outside]

Names: TrnRxn_cpd30696

Source identifiers: ModelSEED rxn39204
MetaNetX MNXR182807
